An enzyme

[Reaction]
- S-methyl-L-methionine + L-selenocysteine = L-methionine + Se-methyl-L-selenocysteine

[Reactions in KEGG]
- S-Methyl-L-methionine + L-Selenocysteine <=> L-Methionine + Se-Methyl-L-selenocysteine (R10430)

[Substrates]
- S-methyl-L-methionine; L-selenocysteine

[Products]
- L-methionine; Se-methyl-L-selenocysteine

Name of this enzyme: selenocysteine Se-methyltransferase
EC 2.1.1.280
Class: Transferases > Transferring one-carbon groups > Methyltransferases
Systematic name: S-methyl-L-methionine:L-selenocysteine Se-methyltransferase
Also called: SMT

[Comment]
- The enzyme uses S-adenosyl-L-methionine as methyl donor less actively than S-methyl-L-methionine. The enzyme from broccoli (Brassica oleracea var. italica) also has the activity of EC 2.1.1.10, homocysteine S-methyltransferase [4].

[History]
- EC 2.1.1.280 created 2013

[References]
- Neuhierl B and Bock A. On the mechanism of selenium tolerance in selenium-accumulating plants. Purification and characterization of a specific selenocysteine methyltransferase from cultured cells of Astragalus bisculatus. Eur J Biochem 239:235-8 (1996) PMID:8706715
- Neuhierl B et al. A family of S-methylmethionine-dependent thiol/selenol methyltransferases. Role in selenium tolerance and evolutionary relation. J Biol Chem 274:5407-14 (1999) PMID:10026151
- Lyi SM et al. Molecular and biochemical characterization of the selenocysteine Se-methyltransferase gene and Se-methylselenocysteine synthesis in broccoli. Plant Physiol 138:409-20 (2005) PMID:15863700
- Lyi SM et al. Biochemical and molecular characterization of the homocysteine S-methyltransferase from broccoli (Brassica oleracea var. italica). Phytochemistry 68:1112-9 (2007) PMID:17391716
